CCDC22-COMMD8-CUL1 complex
Homo sapiens, CORUM

It is demonstrated that all COMMD proteins bind to CCDC22. COMMD1 binds preferentially to Cul2, whereas COMMD8 binds better to Cul1 and Cul3. These data suggested that despite the ability of COMMDs, CCDC22, and Cullin to form a triple complex, none of them seems to play a scaffold role. The high level of CCDC22 expression observed in the immune system, particularly in myeloid and T cells, suggests an important immunological role, in keeping with the NFkappaB regulatory function. The involvement of CCDC22 and COMMD8 in the ubiquitination of IkappaB represents a novel aspect in the regulation of this critical pathway that might be amenable to therapeutic manipulation.

Functions: IkappaB kinase activity; protein ubiquitination
Disease: CCDC22 is a factor recently implicated in X-linked intellectual disability (XLID).
Cell line: HEK 293 cells
Purification: coimmunoprecipitation
Reference: PMID 23563313

Subunits (3):
- CCDC22 (CCC complex scaffolding subunit CCDC22): Coiled-coil domain-containing protein 22
- COMMD8 (COMM domain containing 8): COMM domain-containing protein 8
- CUL1 (cullin 1): Cullin-1
